Spider Venoms
Mus musculus, Comparative Toxicogenomics Database, MeSH D013111

Spider Venoms results in increased expression of protein:
- Il1b (PMID 30261224)

Interactions in context:
- Dexamethasone inhibits the reaction [Spider Venoms results in increased expression of IL1B protein] (PMID 30261224)

Effects on cell and tissue processes:
- capsazepine inhibits the reaction [Spider Venoms results in increased behavioral response to pain], in Foot (PMID 30261224)
- Dexamethasone inhibits the reaction [Spider Venoms results in increased behavioral response to pain], in Foot (PMID 30261224)
- icatibant inhibits the reaction [Spider Venoms results in increased behavioral response to pain], in Foot (PMID 30261224)
- Indomethacin inhibits the reaction [Spider Venoms results in increased behavioral response to pain], in Foot (PMID 30261224)
- Methysergide inhibits the reaction [Spider Venoms results in increased behavioral response to pain], in Foot (PMID 30261224)
- Spider Venoms results in increased behavioral response to pain, in Foot (PMID 30261224)
- [Spider Venoms results in increased behavioral response to pain] which results in decreased response to cold, in Foot (PMID 30261224)
- [Spider Venoms results in increased behavioral response to pain] which results in decreased response to heat, in Foot (PMID 30261224)
- Spider Venoms results in increased mast cell degranulation, in Abdomen (PMID 30261224)
